Possible Homo sapiens genes, matched automatically to the figure's text: MCAT, AMPD1, MXD1, LMNA, HSD17B8, ELDR, PIKFYVE, LIPE

Caption: Fatty acid biosynthetic pathway in bacteria and MadB protein in Xoo and Xcc. (A) Fatty acid biosynthetic pathway in bacteria. Abbreviations: AccA-D, acetyl-CoA carboxylase; FabD, malonyl- CoA:ACP transacylase; Mad, malonyl-ACP decarboxylase (MadB from Pseudomonas putida, MadA from Escherichia coli); FabB, 3-ketoacyl-ACP synthase I; FabF, 3-ketoacyl-ACP synthase II; FabH, 3-ketoacyl ACP synthase III; FabG, 3-ketoacyl-ACP reductase; FabA/Z, 3-hydroxydecanoyl-ACP dehydratase/isomerase; FabI/V/L/K, enoyl-ACP reductase; RpfF, DSF synthase; SFA, straight-chain fatty acid; UFA, unsaturated fatty acid; BCFA, branch-chain fatty acid; DSF, BDSF, CDSF and IDSF, DSF-family signals. (B) Sequence alignments of Mad proteins. The alignments were performed with ESPript (https://espript.ibcp.fr/ESPript/ESPript/). White characters with red backgrounds are 100% identical, and red characters with blue frames are similar. Asterisks indicate conserved amino acid residues in Mad proteins. Abbreviations: Xoo, X. oryzae pv. oryzae; Xcc, X. campestris pv. campestris; Pput, P. putida; Ec, E. coli. (C) Carboxy-terminal decarboxylase domain predicted in Xoo MadB and Xcc MadB proteins
Paper: Functional disparities of malonyl-ACP decarboxylase between Xanthomonas campestris and Xanthomonas oryzae. Mingfeng Yan, et al. Appl Environ Microbiol. 2025 May;91(5). PMC12093956, F1
Pathway figure: Fatty acid biosynthetic pathway in bacteria and MadB protein in Xoo and Xcc
